Inhibition of exosome biogenesis and secretion by manumycin A in CRPC cells
Organism: Homo sapiens. WikiPathways WP4301.
Classified as: prostate cancer; Ras family mediated signaling pathway; drug pathway; neoplastic cell

Schematic representation of inhibition of exosome biogenesis and secretion by the antibiotic Manumycin A (MA) in castration-resistant prostate cancer cells (CRPC) cells. The inhibition of Ras/Raf/ERK1/2 pathway by MA leads to transcriptional down-regulation of hnRNP H1. A decrease in hnRNP H1 transcripts leads to inhibition of exosome biogenesis and secretion by suppressing ALIX and RAB27A. 
Description from Datta et al.

Steps of the pathway:
- Early endosome -> Late endosome (promoted by (RAB5A, RAB5B, RAB5C))
- Late endosome -> MVB
- Late endosome -> MVB (promoted by HGS, ALIX (PDCD6IP))
- ALIX (PDCD6IP) [nucleus] -> ALIX (PDCD6IP)
- RAB27A [nucleus] -> RAB27A [nucleus]
- Manumycin A [nucleus] -| (ARAF, MAPK1, BRAF, RAF1, RRAS, RRAS2, MRAS, HRAS, KRAS, NRAS, MAPK3)
- (ARAF, MAPK1, BRAF, RAF1, RRAS, RRAS2, MRAS, HRAS, KRAS, NRAS, MAPK3) -> Proliferation [nucleus]
- Proliferation [nucleus] -> HNRNPH1 [nucleus]
- HNRNPH1 [nucleus] -> (RAB27A, RRAS, RRAS2, MRAS, HRAS, KRAS, NRAS, ALIX (PDCD6IP))
- (RAB27A, RRAS, RRAS2, MRAS, HRAS, KRAS, NRAS, ALIX (PDCD6IP)) -> (ARAF, MAPK1, BRAF, RAF1, RRAS, RRAS2, MRAS, HRAS, KRAS, NRAS, MAPK3)

Gene products (18): RAB27A, ARAF, MAPK1, PDCD6IP, HNRNPH1, BRAF, RAF1, RRAS, RRAS2, MRAS, HRAS, KRAS, NRAS, MAPK3, RAB5A, RAB5B, RAB5C, HGS

Small molecules: Manumycin A

Diagram labels: Legend; ESCRT-independent pathway
References:
- Datta A et al. (2017) Manumycin A suppresses exosome biogenesis and secretion via targeted inhibition of Ras/Raf/ERK1/2 signaling and hnRNP H1 in castration-resistant prostate cancer cells. Cancer Lett. PMID 28844715